UDP-N-acetyl-2-amino-2-deoxy-D-glucuronate
KEGG compound C04573
Also called: UDP-N-acetyl-D-glucosaminuronate; UDP-N-acetyl-2-amino-2-deoxy-alpha-D-glucuronate; UDP-N-acetyl-alpha-D-glucosaminouronate

## Properties
* Formula: C17H25N3O18P2
* Exact mass: 621.0608
* Mol weight: 621.34

## Reactions
* UDP-N-acetyl-alpha-D-glucosamine + 2 NAD+ + H2O <=> UDP-N-acetyl-2-amino-2-deoxy-D-glucuronate + 2 NADH + 2 H+ (R00421, EC 1.1.1.136)
* UDP-N-acetyl-2-amino-2-deoxy-D-glucuronate <=> UDP-N-acetyl-D-galactosaminuronic acid (R08706, EC 5.1.3.45, 5.1.3.-)
* UDP-N-acetyl-2-amino-2-deoxy-D-glucuronate + NAD+ <=> UDP-2-acetamido-2-deoxy-alpha-D-ribo-hex-3-uluronate + NADH + H+ (R10140, EC 1.1.1.335)
* UDP-N-acetyl-2-amino-2-deoxy-D-glucuronate <=> UDP-N-acetyl-alpha-D-xylosamine + CO2 (R13350, EC 4.1.1.128)

## Pathways
* O-Antigen nucleotide sugar biosynthesis (map00541)
* Metabolic pathways (map01100)
* Biosynthesis of nucleotide sugars (map01250)

## Modules
* UDP-XylNAc biosynthesis, UDP-GlcNAc => UDP-XylNAc (M01005)
* UDP-ManNAc3NAcA biosynthesis, UDP-GlcNAc => UDP-ManNAc3NAcA (M01035)
* UDP-GalNAcA biosynthesis, UDP-GlcNAc => UDP-GalNAcA (M01036)

## Classification
* Nucleotide sugars [br08020.html] > Monosaccharides vs nucleotides

## Cross-references
* PubChem: 7174
* ChEBI: 15886 52775 65047
* PDB-CCD: HP7[PDBj]
* J-GLOBAL: J2.436.806H
